Organism: Buchnera aphidicola subsp. Uroleucon rurale

Sub-pathway: L-isoleucine from 2-oxobutanoate
Step 2 of 4: Ketol-acid reductoisomerase (NADP(+)), gene ilvC, UniProt Q9AQ98, EC 1.1.1.86
  (2R)-2,3-dihydroxy-3-methylbutanoate + NADP(+) = (2S)-2-acetolactate + NADPH + H(+) [RHEA:22068]
  (2R,3R)-2,3-dihydroxy-3-methylpentanoate + NADP(+) = (S)-2-ethyl-2-hydroxy-3-oxobutanoate + NADPH + H(+) [RHEA:13493]
  Cofactors: Mg(2+)
  Function: Involved in the biosynthesis of branched-chain amino acids (BCAA). Catalyzes an alkyl-migration followed by a ketol-acid reduction of (S)-2-acetolactate (S2AL) to yield (R)-2,3-dihydroxy-isovalerate. In the isomerase reaction, S2AL is rearranged via a Mg-dependent methyl migration to produce 3-hydroxy-3-methyl-2-ketobutyrate (HMKB). In the reductase reaction, this 2-ketoacid undergoes a metal-dependent reduction by NADPH to yield (R)-2,3-dihydroxy-isovalerate.
  Evidence for the pathway: by similarity

Pathway: L-isoleucine biosynthesis (amino-acid biosynthesis) in Buchnera aphidicola subsp. Uroleucon rurale.
